Reaction: H2O + Fructose 1,6-bisphosphate <-> Unknown + Phosphate (SABIO-RK)
MetaNetX Reaction: MNXR134140

Lactococcus lactis subsp. lactis: sugar-phosphatase (EC 3.1.3.23). Source: Purification and characterization of a small membrane-associated sugar phosphate phosphatase that is allosterically activated by HPr(Ser(P)) of the phosphotransferase system in Lactococcus lactis (PMID 7622485).
  H2O + Fructose 1,6-bisphosphate => Unknown + Phosphate
  H2O + Fructose 1,6-bisphosphate => Unknown + Phosphate; activated by HPr S46A
  H2O + Fructose 1,6-bisphosphate => Unknown + Phosphate; activated by HPr S46D